Reaction: an aldose + NADPH = an alditol + NADP(+)
Not balanced or not checked.
Compounds:
- an aldose (MNXM1088966; rheaP:9554)
- NADPH (MNXM738702; chebi:57783), C21H26N7O17P3, charge -4, SMILES NC(=O)C1=CN([C@@H]2O[C@H](COP(=O)([O-])OP(=O)([O-])OC[C@H]3O[C@@H](N4C=NC5=C4N=CN=C5N)[C@H](OP(=O)([O-])[O-])[C@@H]3O)[C@@H](O)[C@H]2O)C=CC1
- an alditol (MNXM1088967; rheaP:9555)
- NADP(+) (MNXM5; chebi:58349), C21H25N7O17P3, charge -3, SMILES NC(=O)C1=CC=C[N+]([C@@H]2O[C@H](COP(=O)([O-])OP(=O)([O-])OC[C@H]3O[C@@H](N4C=NC5=C4N=CN=C5N)[C@H](OP(=O)([O-])[O-])[C@@H]3O)[C@@H](O)[C@H]2O)=C1

The same reaction in each source database:
- Rhea: an alditol + NADP(+) = an aldose + NADPH + H(+)

Names: aldose reductase
EC numbers: 1.1.1.21 (aldose reductase)
Source identifiers: Rhea 12789
MetaNetX MNXR165558
